SEED subsystem: H2:CoM-S-S-HTP oxidoreductase

Functional roles, each with the reactions it catalyses.

CoB--CoM heterodisulfide reductase subunit A (EC 1.8.98.1)
  CoM-S-S-CoB + Dihydromethanophenazine <=> CoM + HTP + Methanophenazine (rxn03126)
CoB--CoM heterodisulfide reductase subunit B (EC 1.8.98.1)
  CoM-S-S-CoB + Dihydromethanophenazine <=> CoM + HTP + Methanophenazine (rxn03126)
CoB--CoM heterodisulfide reductase subunit C (EC 1.8.98.1)
  CoM-S-S-CoB + Dihydromethanophenazine <=> CoM + HTP + Methanophenazine (rxn03126)

Class: Respiration > Electron donating reactions